quercetin sulfate biosynthesis

Organism: Arabidopsis thaliana
Source: AraCyc 15.0

Reactions in order:
1. quercetin + 3'-phosphoadenylyl-sulfate => H+ + adenosine 3',5'-bisphosphate + quercetin 3-sulfate (EC 2.8.2.25; FLAVONOL-3-SULFOTRANSFERASE-RXN)
   enzyme: flavonol 3-sulfotransferase, encoded by AT3G45080.1, AT5G43690.1, AT3G51210.1, AT1G28170.1, AT2G03750.1, AT2G27570.1, AT4G26280.1; evidence: computational
   enzyme: quercetin 3-sulfotransferase, encoded by AT3G45070.2; evidence: computational
   enzyme: quercetin 3-sulfotransferase, encoded by AT3G45070.1; evidence: experimental, PMID 17095238
2. quercetin 3-sulfate + 3'-phosphoadenylyl-sulfate => adenosine 3',5'-bisphosphate + H+ + quercetin-3,3'-bissulfate (EC 2.8.2.26; 2.8.2.26-RXN)
   no enzyme is linked to this step in the database
3. quercetin-3,3'-bissulfate + 3'-phosphoadenylyl-sulfate => adenosine 3',5'-bisphosphate + quercetin 3,3',7-trissulfate (EC 2.8.2.28; 2.8.2.28-RXN)
   no enzyme is linked to this step in the database
4. quercetin 3,3',7-trissulfate + 3'-phosphoadenylyl-sulfate => adenosine 3',5'-bisphosphate + H+ + quercetin 3, 3', 4', 7-tetrasulfate (RXN-10132)
   no enzyme is linked to this step in the database
5. quercetin 3-sulfate + 3'-phosphoadenylyl-sulfate => adenosine 3',5'-bisphosphate + H+ + quercetin-3,4'-bissulfate (EC 2.8.2.27; 2.8.2.27-RXN)
   no enzyme is linked to this step in the database
   follows step 1
6. quercetin-3,4'-bissulfate + 3'-phosphoadenylyl-sulfate => adenosine 3',5'-bisphosphate + quercetin 3, 4', 7-trisulfate (RXN-10130)
   no enzyme is linked to this step in the database
7. quercetin 3, 4', 7-trisulfate + 3'-phosphoadenylyl-sulfate => adenosine 3',5'-bisphosphate + H+ + quercetin 3, 3', 4', 7-tetrasulfate (RXN-10131)
   no enzyme is linked to this step in the database
8. S-adenosyl-L-methionine + quercetin => H+ + isorhamnetin + S-adenosyl-L-homocysteine (EC 2.1.1.42; RXN-8262)
   enzyme: quercetin O-methyltransferase, encoded by AT4G26220.1; evidence: experimental, PMID 23416302
   enzyme: quercetin 3'-O-methyltransferase, encoded by AT4G26220.1; cofactors: Mg2+; evidence: experimental, PMID 23416302
   enzyme: flavonol 3'-O-methyltransferase, encoded by OMT1 (AT5G54160.1); inhibited by Ni2+, NiSO4, p-chloromercuribenzoate; evidence: experimental, PMID 9349713, 10700397. Note: The cDNA encoding the flavonol 3'-O-methyltransferase (AtOMT1) in Arabidopsis thaliana has been isolated and recombinant expressed in E. coli. The enzyme was highly active towards quercetin and myricetin, flavonols that bear vicinal B-ring hydroxyl groups, forming the corresponding 3'-O-methyl derivatives, i.e. isorhamnetin (3'-methoxy-quercetin) and 3'-methoxy-myricetin [PMID 10700397].
9. isorhamnetin + 3'-phosphoadenylyl-sulfate => adenosine 3',5'-bisphosphate + H+ + isorhamnetin 3-sulfate (RXN-10138)
   no enzyme is linked to this step in the database
10. isorhamnetin 3-sulfate + 3'-phosphoadenylyl-sulfate => H+ + adenosine 3',5'-bisphosphate + isorhamnetin 3, 4'-bisulfate (RXN-10244)
   no enzyme is linked to this step in the database

Genes (10): AT3G45080, AT5G43690, AT3G51210, AT3G45070, SOT7, AT2G03750, AT2G27570, AT4G26280, AT4G26220, OMT1

Identifier: PWY-6199
Synonyms: quercetin sulphate biosynthesis
Pathway class: Flavonol Biosynthesis
Linked pathways: quercetin -> flavonol biosynthesis -> quercetin glycoside biosynthesis (Arabidopsis) -> methylquercetin biosynthesis
Evidence: experimental
References: PMID 17095238, 1309801, 1741382, 16666908

Summary:
Flavonoids are a class of plant secondary metabolites widely distributed in the plant kingdom. Over 10,000 flavonoids have been described in the literature [PMID 17587669]. They display important functions as attractants for pollinators, protective agents against UV light and various pathogens, antibiotics, and signal molecules involved in symbiosis with Rhizobia. Apart from their biological functions, they are also known for their antioxidant and anticancer and other bioactivities in humans. 

Flavonoids are usually found as water-soluble glycosides. However, the occurrence of methoxylated, acylated or sulfated derivatives of flavonoids have also been reported in plants. The presence of over 80 different flavonoids sulfates has been reported from various plant species. 

Enzymatic sulfonation of flavonoids is catalyzed by a family of sulfotransferases (STs) that transfer the sulfonate group of 3'-phosphoadenylyl-sulfate to the hydroxyl group of a flavonoid to produce a sulfate flavonoid ester.
